UVA signaling mediated by OPN3 photoreceptor via G-alpha-i (inhibitory)_Melanin cap formation (Human)
GO-CAM causal activity model. Organism: Homo sapiens.

Activities in causal order:
1. G protein-coupled photoreceptor activity, enabled by OPN3 [PMID 36869204]
   input: GNAI1 [PMID 36869204]
   occurs in: plasma membrane (part of keratinocyte) [PMID 36869204]
   part of: adenylate cyclase-inhibiting G protein-coupled receptor signaling pathway (part of cellular response to UV-A (part of melanosome localization)) [PMID 36869204]
   small-molecule activator (+): all-trans-retinal
   directly positively regulates (+) step 2 (GNAI1 G protein activity) [PMID 31097585]

2. G protein activity, enabled by GNAI1 [PMID 33762731]
   occurs in: cytoplasmic side of plasma membrane [PMID 17635935]
   part of: adenylate cyclase-inhibiting G protein-coupled receptor signaling pathway [PMID 34239069]
   directly negatively regulates (-) step 3 (ADCY6 adenylate cyclase activity) [PMID 33762731]

3. adenylate cyclase activity, enabled by ADCY6 [PMID 17916776, PMID 23842570]
   output: 3',5'-cyclic AMP [PMID 17916776, PMID 23842570]
   part of: adenylate cyclase-activating G protein-coupled receptor signaling pathway [PMID 17110384]

Gene products: ADCY6, GNAI1, OPN3